Olfr1437 (MGI:MGI:3031271)
Organism: Mus musculus
Type: Gene Ontology causal activity model

Annotated activities:
- Or5an1b acts causally upstream of or within sensory perception of smell [sequence alignment: PMID 14611657]
- Or5an1b acts causally upstream of or within G protein-coupled receptor signaling pathway [sequence alignment: PMID 14611657]
- Or5an1b has olfactory receptor activity [sequence alignment: PMID 14611657]
Other statements:
- Or5an1b (located in membrane) [sequence alignment: PMID 14611657]